cembratrienediol biosynthesis

Organisms with evidence: Nicotiana sylvestris, Nicotiana tabacum
Source: PlantCyc 17.0

Identifier: PWY18C3-7
Pathway class: Diterpenoid Biosynthesis
Part of: superpathway of glandular trichomes produced diterpenoids (tobacco)
Linked pathways: geranylgeranyl pyrophosphate -> geranylgeranyl pyrophosphate biosynthesis
Expected taxonomic range: Solanaceae
References: PMID 16668241, 22979959, 23235331, 1255021, 16664523, 3138948, 8372141, 19490913, 15012203, 21813655, 26603654, 24865179, 11283597, 12569411, 20495852, 12177128

Summary:
Plant specialized tissues such as trichomes have been found to be involved in fending off pathogenic attackers by physically hampering the invasion and by excreting toxic and/or signaling compounds [PMID 16668241, 22979959]. This has been observed in about 30% of vascular plants which use glandular trichomes for production and exudation of specialized volatile and non-volatile substances [PMID 23235331]. In this way, trichomes form a first line of defense and have also become a target for molecular engineering and farming of natural products. Glandular trichomes are considered an important but non-essential tissue. Nevertheless, studies on cell division pattern and structural specificities of trichomes during developmental stages of leaves reveal the importance of this epidermal structures for production and timely release of special metabolites and their contribution to herbivore resistance. Together with sucrose esters (see superpathway of acylsucrose biosynthesis (cultivated tomato)), α-cembratriene-4,6-diol and β-cembratriene-4,6-diol, formerly referred to as duvatrienediols [PMID 1255021, 16664523, 3138948], are the main components of tobacco trichome exudates [PMID 12569411] and suspected to contribute to tobacco aroma and smoke flavor. The two positional cembratriene-4,6-diol isomers have been attributed with tumor-promoter inhibitory properties and have also been found to inhibit enzymes such as aldose reductase, the synthesis of fatty acid compounds such as prostaglandins [PMID 8372141, 19490913] and reported to exhibit a wider spectrum of biological activities acting as insect repellants [PMID 11283597], pheromones and toxins (reviewed in, ). Using labeled precursors, the involvement of geranylgeranyl diphosphate (see geranylgeranyl diphosphate biosynthesis, geranyl diphosphate biosynthesis) produced via the β-alanine biosynthesis IV ([PMID 15012203]) in the cembratrienediol biosynthesis has been shown previously. Terpenoids are considered highly interactive compounds to enable communication of plants with their environment. The important role of terpenoids in the life cycle of Solanaceae is underlined, for instance, by the presence of 44 terpene synthases in the genome of Solanum lycopersicum [PMID 21813655]. This has initiated efforts to engineer terpenoids in plants to increase terpenoid production and to gain insights in the underlying pathways [PMID 26603654]. Moreover, investigation of different types of glandular trichomes (short and tall) in Nicotiana tabacum have revealed varying roles of such structures in biochemical syntheses highlighting the complex issue of form, function, location and specialized metabolism [PMID 24865179]. The biosynthetic route towards α-cembratriene-4,6-diol and β-cembratriene-4,6-diol is realized by two enzymes, i.e. cembratrienol synthase and cembratrienol hydroxylase. The cembratrienol synthase in Nicotiana tabacum (CYC-1) identified from a cDNA library [PMID 11283597] is able to catalyze the formation of both positional isomers α-cembratriene-ol and β-cembratriene-ol from geranylgeranyl diphosphate [PMID 12569411]. The same molecular function has been established for three cembratrienol synthases (CBTS-2a, CBTS-2b, CBTS-3) isolated from Nicotiana sylvestris utilizing the CYC-1 gene from Nicotiana tabacum [PMID 20495852]. The subsequent 6-hydroxylation of both α-cembratriene-ol and β-cembratriene-ol to form the respective α-cembratriene-4,6-diol and β-cembratriene-4,6-diol is catalyzed by the cembratrienol 6-hydroxylase which has been elucidated by a combination of antisense suppression and co-suppression of the gene (CYP71D16) in transformed Nicotiana tabacum plants [PMID 12569411, 11283597]. In addition, the promoters of both cembratrienol synthases [PMID 20495852] and cembratrienol 6-hydroxylase [PMID 12177128] were identified and demonstrated to direct the tissue-specific expression in the glandular trichomes of Nicotiana tabacum.

Steps:
1. geranylgeranyl pyrophosphate + H2O => β-cembratriene-ol + pyrophosphate (EC 4.2.3; RXN18C3-21)
   enzyme: β-cembratriene-ol synthase [Nicotiana sylvestris], encoded by CBTS-2a; evidence: PMID 12569411, 20495852. Note: The cembratrienol synathase gene (CYC-1) from Nicotiana tabacum was used to identify corresponding genes in Nicotiana sylvestris. Of the four cDNA's three, i.e. CBTS-2a, CBTS-2b and CBTS-3 have been shown to encode for cembratrienol synthases and one (CBTS-4) was shown to be a pseudogene. Promoters for all three cembratrienol synthases could be determined. The promoter for CBTS-2a was shown to be specific for trichome glandular cell expression by cloning and reporter gene expression in Nicotiana sylvestris via Agrobacterium directed leaf-disc transformation. Cembratriene-diol free Nicotiana sylvestris lines were generated by silencing the three CBTS genes via an intron hairpin construct based on exon 2, which is highly conserved between the three CBTSs, in antisense orientation. In this transformed Nicotiana sylvestris lines metabolic profiling revealed an almost undetectable level of both cembratrienols (α-cembratriene-ol, β-cembratriene-ol) and cembratrienediols (α-cembratriene-4,6-diol, β-cembratriene-4,6-diol) indicating that the identified CBTSs including CBTS-2a indeed encoded a cembratrienol synthase catalyzing the formation of α-cembratriene-ol and β-cembratriene-ol from geranylgeranyl diphosphate.
   enzyme: β-cembratriene-ol synthase [Nicotiana sylvestris], encoded by CBTS-3; evidence: PMID 12569411, 20495852. Note: The cembratrienol synathase gene (CYC-1) from Nicotiana tabacum was used to identify corresponding genes in Nicotiana sylvestris. Of the four cDNA's three, i.e. CBTS-2a, CBTS-2b and CBTS-3 have been shown to encode for cembratrienol synthases and one (CBTS-4) was shown to be a pseudogene. Promoters for all three cembratrienol synthases could be determined. The promoter for CBTS-3 was shown to be specific for trichome glandular cell expression by cloning and reporter gene expression in Nicotiana sylvestris via Agrobacterium directed leaf-disc transformation. Cembratriene-diol free Nicotiana sylvestris lines were generated by silencing the three CBTS genes via an intron hairpin construct based on exon 2, which is highly conserved between the three CBTSs, in antisense orientation. In this transformed Nicotiana sylvestris lines metabolic profiling revealed an almost undetectable level of both cembratrienols (α-cembratriene-ol, β-cembratriene-ol) and cembratrienediols (α-cembratriene-4,6-diol, β-cembratriene-4,6-diol) indicating that the identified CBTSs including CBTS-3 indeed encoded a cembratrienol synthase catalyzing the formation of α-cembratriene-ol and β-cembratriene-ol from geranylgeranyl diphosphate.
   enzyme: β-cembratriene-ol synthase [Nicotiana sylvestris], encoded by CBTS-2b; evidence: PMID 12569411, 20495852. Note: The cembratrienol synathase gene (CYC-1) from Nicotiana tabacum was used to identify corresponding genes in Nicotiana sylvestris. Of the four cDNA's three, i.e. CBTS-2a, CBTS-2b and CBTS-3 have been shown to encode for cembratrienol synthases and one (CBTS-4) was shown to be a pseudogene. Promoters for all three cembratrienol synthases could be determined. The promoter for CBTS-2b was shown to be specific for trichome glandular cell expression by cloning and reporter gene expression in Nicotiana sylvestris via Agrobacterium directed leaf-disc transformation. Cembratriene-diol free Nicotiana sylvestris lines were generated by silencing the three CBTS genes via an intron hairpin construct based on exon 2, which is highly conserved between the three CBTSs, in antisense orientation. In this transformed Nicotiana sylvestris lines metabolic profiling revealed an almost undetectable level of both cembratrienols (α-cembratriene-ol, β-cembratriene-ol) and cembratrienediols (α-cembratriene-4,6-diol, β-cembratriene-4,6-diol) indicating that the identified CBTSs including CBTS-2b indeed encoded a cembratrienol synthase catalyzing the formation of α-cembratriene-ol and β-cembratriene-ol from geranylgeranyl diphosphate.
   enzyme: β-cembratriene-ol synthase [Nicotiana tabacum], encoded by CYC-1; evidence: PMID 11283597, 12569411. Note: Sequence analysis with a glandular trichome subtraction cDNA library of Nicotiana tabacum allowed for the identification of a cyclase-like cDNA. The identified gene CYC-1 was suppressed in transformed Nicotiana tabacum plants using RNAi-silencing. The metabolic profiling of the trichome exudates from the RNAi-silenced plants showed a strong decrease in both the cembratriene-ols α-cembratriene-ol and β-cembratriene-ol and the cembratriene-diols α-cembratriene-4,6-diol and β-cembratriene-4,6-diol. The decline of cembratriene-ols and cembratriene-diols was directly correlated with the expression of CYC-1, which was almost non-existence in the CYC-1 RNAi-silenced plants, indicating the molecular function of the CYC-1 encoded protein as the cembratrienol synthase in the pathway. In addition, other Nicotiana tabacum metabolites produced from geranylgeranyl diphosphate such as cis-abienol and labdenediol catalyzed by the diterpene cyclases cis-abienol cyclase and labdenediol cyclase became more prominent in the trichome metabolic profile. That is very probably a result of the improved availability of geranylgeranyl diphosphate for the two diterpene cyclases due to the inactivated cembratrienol synthase which catalyzes the formation of the positional isomers α-cembratriene-ol and β-cembratriene-ol from geranylgeranyl diphosphate.
2. β-cembratriene-ol + dioxygen + NAD(P)H + H+ => β-cembratriene-4,6-diol + H2O + NAD(P)+ (EC 1.14.13; RXN18C3-23)
   enzyme: β- cembratriene-ol 6-hydroxylase [Nicotiana tabacum], encoded by CYP71D16; evidence: PMID 11283597, 12569411, 12177128. Note: The function of a P450 dependent monooxygenase involved in the biosynthesis of cembratriene-diols has been determined in trichome glands of Nicotiana tabacum line T.I. 1068. The cytochrome P450 gene (CYP71D16) was identified using a trichome-specific cDNA subtraction approach. Utilizing antisense suppression and co-suppression of CYP71D16 resulted in significant decreased amounts of both α-cembratriene-4,6-diol and β-cembratriene-4,6-diol and a concurrent increase of the respective precursors α-cembratriene-ol and β-cembratriene-ol. The molecular function of the CYP71D16 encoded protein as cembratrienol 6-hydroxylase to carry out the oxidation on the 6 position of both α-cembratriene-ol and β-cembratriene-ol yielding the respective cembratriene-diols was confirmed in transformed Nicotiana tabacum plants. Here the suppression of the CYP71D16 gene was achieved by RNAi-silencing which again showed the accumulation of the α- and β-isomers of cembratrienol whereas the expected products, i.e. α-cembratriene-4,6-diol and β-cembratriene-4,6-diol were almost undetectable in the trichome exudates of the RNAi-silenced plants. In addition, the promoter of CYP71D16 was identified and demonstrated to direct the tissue-specific expression of CYP71D16 in the glandular trichomes of Nicotiana tabacum.
3. geranylgeranyl pyrophosphate + H2O => α-cembratriene-ol + pyrophosphate (EC 4.2.3; RXN18C3-20)
   enzyme: α-cembratriene-ol synthase [Nicotiana sylvestris], encoded by CBTS-2a; evidence: PMID 12569411, 20495852. Note: The cembratrienol synathase gene (CYC-1) from Nicotiana tabacum was used to identify corresponding genes in Nicotiana sylvestris. Of the four cDNA's three, i.e. CBTS-2a, CBTS-2b and CBTS-3 have been shown to encode for cembratrienol synthases and one (CBTS-4) was shown to be a pseudogene. Promoters for all three cembratrienol synthases could be determined. The promoter for CBTS-2a was shown to be specific for trichome glandular cell expression by cloning and reporter gene expression in Nicotiana sylvestris via Agrobacterium directed leaf-disc transformation. Cembratriene-diol free Nicotiana sylvestris lines were generated by silencing the three CBTS genes via an intron hairpin construct based on exon 2, which is highly conserved between the three CBTSs, in antisense orientation. In this transformed Nicotiana sylvestris lines metabolic profiling revealed an almost undetectable level of both cembratrienols (α-cembratriene-ol, β-cembratriene-ol) and cembratrienediols (α-cembratriene-4,6-diol, β-cembratriene-4,6-diol) indicating that the identified CBTSs including CBTS-2a indeed encoded a cembratrienol synthase catalyzing the formation of α-cembratriene-ol and β-cembratriene-ol from geranylgeranyl diphosphate.
   enzyme: α-cembratriene-ol synthase [Nicotiana sylvestris], encoded by CBTS-3; evidence: PMID 12569411, 20495852. Note: The cembratrienol synathase gene (CYC-1) from Nicotiana tabacum was used to identify corresponding genes in Nicotiana sylvestris. Of the four cDNA's three, i.e. CBTS-2a, CBTS-2b and CBTS-3 have been shown to encode for cembratrienol synthases and one (CBTS-4) was shown to be a pseudogene. Promoters for all three cembratrienol synthases could be determined. The promoter for CBTS-3 was shown to be specific for trichome glandular cell expression by cloning and reporter gene expression in Nicotiana sylvestris via Agrobacterium directed leaf-disc transformation. Cembratriene-diol free Nicotiana sylvestris lines were generated by silencing the three CBTS genes via an intron hairpin construct based on exon 2, which is highly conserved between the three CBTSs, in antisense orientation. In this transformed Nicotiana sylvestris lines metabolic profiling revealed an almost undetectable level of both cembratrienols (α-cembratriene-ol, β-cembratriene-ol) and cembratrienediols (α-cembratriene-4,6-diol, β-cembratriene-4,6-diol) indicating that the identified CBTSs including CBTS-3 indeed encoded a cembratrienol synthase catalyzing the formation of α-cembratriene-ol and β-cembratriene-ol from geranylgeranyl diphosphate.
   enzyme: α-cembratriene-ol synthase [Nicotiana sylvestris], encoded by CBTS-2b; evidence: PMID 12569411, 20495852. Note: The cembratrienol synathase gene (CYC-1) from Nicotiana tabacum was used to identify corresponding genes in Nicotiana sylvestris. Of the four cDNA's three, i.e. CBTS-2a, CBTS-2b and CBTS-3 have been shown to encode for cembratrienol synthases and one (CBTS-4) was shown to be a pseudogene. Promoters for all three cembratrienol synthases could be determined. The promoter for CBTS-2b was shown to be specific for trichome glandular cell expression by cloning and reporter gene expression in Nicotiana sylvestris via Agrobacterium directed leaf-disc transformation. Cembratriene-diol free Nicotiana sylvestris lines were generated by silencing the three CBTS genes via an intron hairpin construct based on exon 2, which is highly conserved between the three CBTSs, in antisense orientation. In this transformed Nicotiana sylvestris lines metabolic profiling revealed an almost undetectable level of both cembratrienols (α-cembratriene-ol, β-cembratriene-ol) and cembratrienediols (α-cembratriene-4,6-diol, β-cembratriene-4,6-diol) indicating that the identified CBTSs including CBTS-2b indeed encoded a cembratrienol synthase catalyzing the formation of α-cembratriene-ol and β-cembratriene-ol from geranylgeranyl diphosphate.
   enzyme: α-cembratriene-ol synthase [Nicotiana tabacum], encoded by CYC-1; evidence: PMID 11283597, 12569411. Note: Sequence analysis with a glandular trichome subtraction cDNA library of Nicotiana tabacum allowed for the identification of a cyclase-like cDNA. The identified gene CYC-1 was suppressed in transformed Nicotiana tabacum plants using RNAi-silencing. The metabolic profiling of the trichome exudates from the RNAi-silenced plants showed a strong decrease in both the cembratriene-ols α-cembratriene-ol and β-cembratriene-ol and the cembratriene-diols α-cembratriene-4,6-diol and β-cembratriene-4,6-diol. The decline of cembratriene-ols and cembratriene-diols was directly correlated with the expression of CYC-1, which was almost non-existence in the CYC-1 RNAi-silenced plants, indicating the molecular function of the CYC-1 encoded protein as the cembratrienol synthase in the pathway. In addition, other Nicotiana tabacum metabolites produced from geranylgeranyl diphosphate such as cis-abienol and labdenediol catalyzed by the diterpene cyclases cis-abienol cyclase and labdenediol cyclase became more prominent in the trichome metabolic profile. That is very probably a result of the improved availability of geranylgeranyl diphosphate for the two diterpene cyclases due to the inactivated cembratrienol synthase which catalyzes the formation of the positional isomers α-cembratriene-ol and β-cembratriene-ol from geranylgeranyl diphosphate.
4. α-cembratriene-ol + dioxygen + NAD(P)H + H+ => α-cembratriene-4,6-diol + H2O + NAD(P)+ (EC 1.14.13; RXN18C3-22)
   enzyme: α-cembratriene-ol 6-hydroxylase [Nicotiana tabacum], encoded by CYP71D16; evidence: PMID 11283597, 12569411, 12177128. Note: The function of a P450 dependent monooxygenase involved in the biosynthesis of cembratriene-diols has been determined in trichome glands of Nicotiana tabacum line T.I. 1068. The cytochrome P450 gene (CYP71D16) was identified using a trichome-specific cDNA subtraction approach. Utilizing antisense suppression and co-suppression of CYP71D16 resulted in significant decreased amounts of both α-cembratriene-4,6-diol and β-cembratriene-4,6-diol and a concurrent increase of the respective precursors α-cembratriene-ol and β-cembratriene-ol. The molecular function of the CYP71D16 encoded protein as cembratrienol 6-hydroxylase to carry out the oxidation on the 6 position of both α-cembratriene-ol and β-cembratriene-ol yielding the respective cembratriene-diols was confirmed in transformed Nicotiana tabacum plants. Here the suppression of the CYP71D16 gene was achieved by RNAi-silencing which again showed the accumulation of the α- and β-isomers of cembratrienol whereas the expected products, i.e. α-cembratriene-4,6-diol and β-cembratriene-4,6-diol were almost undetectable in the trichome exudates of the RNAi-silenced plants. In addition, the promoter of CYP71D16 was identified and demonstrated to direct the tissue-specific expression of CYP71D16 in the glandular trichomes of Nicotiana tabacum.

Genes (5): CBTS-2a, CBTS-3, CBTS-2b, CYC-1, CYP71D16
